ddb1 (ZFIN:ZDB-GENE-040426-1272)
GO-CAM causal activity model. Organism: Danio rerio.

Annotated activities:
- ddb1 acts causally upstream of or within negative regulation of apoptotic process [mutant phenotype: PMID 26225764]
- ddb1 acts causally upstream of or within regulation of cell cycle process [mutant phenotype: PMID 26225764]